MNXR187922: prepilin peptidase

Reaction: Peptides-holder (MNXM1091371) + an N-terminal L-phenylalanyl-[type IV prepilin] (MNXM16750) = a type IV prepilin (MNXM22298) + H2O (WATER)
Not balanced or not checked.
EC numbers: 3.4.23.43 (prepilin peptidase)

The same reaction in each source database:
- ModelSEED rxn48305: H2O + type-IV-prepillin = Cleaved-Type-IV-Prepillins + Peptides-holder
